ModelSEED biochemistry: compounds

Gonyautoxin 8 (cpd21259): formula C10H17N7O11S2, charge 0, mass 475.0; SMILES NC1=[NH+][C@@]23[C@@H](N1)[C@H](COC(=O)NS(=O)(=O)[O-])[NH+]=C(N)N2CC(OS(=O)(=O)[O-])C3(O)O; InChIKey OKSSKVHGKYJNLL-NNSMWTFNSA-N; synonyms GTX8; Gonyautoxin VIII; Protogonyautoxin II; Toxin C2; KEGG C20020
Decarbamoylsaxitoxin (cpd21260): formula C9H18N6O3, charge 2, mass 256.0; SMILES NC1=[NH+][C@@]23[C@@H](N1)[C@H](CO)[NH+]=C(N)N2CCC3(O)O; InChIKey VRRIYZJUSNMZMP-PJPYAQQDSA-P; KEGG C20021
Decarbamoylgonyautoxin 1 (cpd21261): formula C9H16N6O8S, charge 0, mass 368.0; SMILES N=C1N(O)[C@@H](CO)[C@@H]2[NH+]=C(N)N[C@@]23N1C[C@@H](OS(=O)(=O)[O-])C3(O)O; InChIKey AXKNFGCPJPRVCA-WVBYAZCYSA-N; KEGG C20022
Prorocentrolide (cpd21262): formula C56H85NO13, charge 0, mass 979.0; SMILES C=C1CCCC2OC(CC3=CC4C(C)=CCC(C)CC(/C=C(\C)C(O)C5CC(O)C(O)C(CCC(O)/C=C/C(C)=C/CCC6=NCCC(C3)C64C)O5)OC(=O)CC3CC(O)C(O3)C(O)C1)CC(O)C2O; InChIKey XZXZSKRRHGFIQS-YFHRIDBKSA-N; KEGG C20023
Prorocentrolide B (cpd21263): formula C56H84NO17S, charge -1, mass 1075.0; SMILES C=C1CCCC2OC(CC3=CC4C(C)=CCC(C)CC(/C=C(\C)C(O)C5CC(O)C(O)C(CCC(O)/C=C/C(C)=C/CCC6=NCCC(C3)C64C)O5)OC(=O)CC3OC(C(O)C1)C(O)C3OS(=O)(=O)[O-])CC(O)C2O; InChIKey BXYQRBXDKUWXRI-DDJQJXGDSA-M; KEGG C20024
Gymnodimine (cpd21264): formula C32H45NO4, charge 0, mass 507.0; SMILES CC1=C[C@@H](C2=C(C)[C@@H]3/C=C(/C)[C@@H](O)CC[C@@H]4C[C@@H](C)[C@@H](O4)/C(C)=C/CCC4=NCCC[C@@]43CC2)OC1=O; InChIKey DVXZVCNEGRKLMW-NEYXJGFOSA-N; synonyms GYM A; Gymnodimine A; KEGG C20025
11-Deoxytetrodotoxin (cpd21265): formula C11H18N3O7, charge 1, mass 303.0; SMILES C[C@]1(O)[C@@H]2O[C@]3(O)O[C@H]1C(O)[C@@]1([NH+]=C(N)N[C@@H](O)[C@@H]21)[C@@H]3O; InChIKey XXUFXWUHBMGUMY-FDOMXQSUSA-O; KEGG C20026
Ostreocin D (cpd21267): formula C127H220N3O53, charge 1, mass 2633.0; SMILES C=C(/C=C\C[C@@H](O)[C@@H](O)[C@H](O)C/C=C/C=C\[C@@H](O)C[C@@H]1O[C@H](C[C@@H](O)[C@H](O)C[C@H]2O[C@H]([C@H](O)[C@H](O)CC[C@H](O)/C=C/[C@H](C)[C@@H](O)C[C@]3(O)O[C@H](C(O)[C@@H](O)CCCCCCC[C@@]45C[C@@H](C)C[C@@](C)(O4)[C@@H](CCCCCCC[C@@H](O)C[C@H](O)[C@@H](O)[C@H](O)[C@H]4O[C@H](C[C@H](O)[C@H](O)/C(C)=C/[C@H](O)CC[C@H](O)C(=O)N/C=C/C(=O)NCCCO)[C@H](O)[C@@H](O)[C@@H]4O)O5)C[C@@H](O)[C@H]3O)C[C@@H](O)[C@@H]2O)[C@@H](O)[C@H](O)[C@H]1O)CC[C@H](O)[C@@H](O)[C@H](O)[C@H](C)C[C@H]1O[C@H](/C=C\[C@@H](O)[C@H](O)C[C@@H]2C[C@@H]3C[C@H](O2)[C@@H](CC[C@H]2O[C@H](C[NH3+])C[C@H]2O)O3)[C@@H](O)[C@H](O)[C@H]1O; InChIKey QJZSVGZHSZCZHY-YNRYLGGCSA-O; KEGG C20028
Eledoisin (cpd21268): formula C54H85N13O15S, charge 0, mass 1187.0; SMILES CC[C@H](C)[C@H](NC(=O)[C@H](Cc1ccccc1)NC(=O)[C@H](C)NC(=O)[C@H](CC(=O)[O-])NC(=O)[C@H](CCCC[NH3+])NC(=O)[C@H](CO)NC(=O)[C@@H]1CCCN1C(=O)[C@@H]1CCC(=O)N1)C(=O)NCC(=O)N[C@@H](CC(C)C)C(=O)N[C@@H](CCSC)C(N)=O; InChIKey AYLPVIWBPZMVSH-FCKMLYJASA-N; KEGG C20029
Dermorphin (cpd21269): formula C40H51N8O10, charge 1, mass 802.0; SMILES C[C@@H](NC(=O)[C@@H]([NH3+])Cc1ccc(O)cc1)C(=O)N[C@@H](Cc1ccccc1)C(=O)NCC(=O)N[C@@H](Cc1ccc(O)cc1)C(=O)N1CCC[C@H]1C(=O)N[C@@H](CO)C(N)=O; InChIKey FHZPGIUBXYVUOY-VWGYHWLBSA-O; KEGG C20030
Pumiliotoxin 251D (cpd21270): formula C16H30NO, charge 1, mass 251.0; SMILES CCCC[C@@H](C)/C=C1\C[NH+]2CCC[C@H]2[C@@](C)(O)C1; InChIKey OKTQTXDNHCOLHT-AJKPHIATSA-O; synonyms PTX 251D; KEGG C20031
Batrachotoxinin A (cpd21271): formula C24H36NO5, charge 1, mass 417.0; SMILES C[C@H](O)C1=CC[C@@]23OCC[NH+](C)C[C@]12C[C@@H](O)[C@]12O[C@@]4(O)CC[C@@]1(C)[C@H](CC=C32)C4; InChIKey ZKCSFQZJDZSMCH-FMZFLZIJSA-O; KEGG C20032
Pumiliotoxin A (cpd21272): formula C19H34NO2, charge 1, mass 307.0; SMILES CC[C@H](O)/C(C)=C/C[C@@H](C)/C=C1\C[NH+]2CCC[C@H]2[C@@](C)(O)C1; InChIKey CUBVJLHFQCEJGM-SZIIBLSRSA-O; KEGG C20033
Allopumiliotoxin 267A (cpd21273): formula C16H30NO2, charge 1, mass 267.0; SMILES CCCC[C@@H](C)/C=C1\C[NH+]2CCC[C@H]2[C@@](C)(O)[C@@H]1O; InChIKey LWXKAVPXEDNHLL-VRUXTKGDSA-O; KEGG C20034
Arenobufagin (cpd21274): formula C24H32O6, charge 0, mass 416.0; SMILES C[C@]12CC[C@H](O)C[C@H]1CC[C@@H]1[C@@H]2[C@H](O)C(=O)[C@]2(C)[C@@H](c3ccc(=O)oc3)CC[C@]12O; InChIKey JGDCRWYOMWSTFC-AZGSIFHYSA-N; KEGG C20035
Marinobufagenin (cpd21275): formula C24H32O5, charge 0, mass 400.0; SMILES C[C@]12CC[C@H](O)C[C@@]1(O)CC[C@@H]1[C@@H]2CC[C@]2(C)[C@@H](c3ccc(=O)oc3)C[C@H]3O[C@]132; InChIKey JMNQTHQLNRILMH-OBBGIPBRSA-N; synonyms Marinobufagin; KEGG C20036
alpha-Bungarotoxin (cpd21276): formula C338H529N97O105S11, charge 0; synonyms alpha-BTX; KEGG C20037
beta-Bungarotoxin (cpd21277): KEGG C20038
Dendrotoxin (cpd21278): KEGG C20039
Fasciculin (cpd21279): KEGG C20040
Calciseptine (cpd21280): formula C299H476N90O87S10, charge 0; KEGG C20041
Cardiotoxin III (cpd21281): formula C299H485N79O77S10, charge 0; synonyms CTX 3; Cytotoxin D1 (Naja naja atra); KEGG C20042
Taicatoxin (cpd21282): KEGG C20043
Enanthotoxin (cpd21283): formula C17H22O2, charge 0, mass 258.0; SMILES CCC[C@@H](O)CC/C=C/C=C/C#CC#C/C=C/CO; InChIKey UPXPHJXYZGEBCW-SRFVWEJJSA-N; synonyms Oenanthotoxin; KEGG C20044
Mollicellin C (cpd21285): formula C22H20O8, charge 0, mass 412.0; SMILES COc1c(O)c2c(c(C)c1C(=O)C=C(C)C)Oc1c(C=O)c(O)cc(C)c1C(=O)O2; InChIKey RPSLZGPKLQLZGH-UHFFFAOYSA-N; KEGG C20046
Adolapin (cpd21286): KEGG C20047
Apamine (cpd21287): formula C79H134N31O24S4, charge 3, mass 2025.0; SMILES CC(C)C[C@@H]1NC(=O)C(C)NC(=O)[C@H]([C@H](C)O)NC(=O)[C@H](CCC(=O)[O-])NC(=O)[C@@H]2CCCN2C(=O)[C@H](C)NC(=O)[C@H](CCCC[NH3+])NC(=O)C2CSSCC(C(=O)NC(CCC(N)=O)C(=O)N[C@@H](CCC(N)=O)C(=O)N[C@@H](Cc3cnc[nH]3)C(N)=O)NC(=O)C(CCCNC(N)=[NH2+])NC(=O)C(CCCNC(N)=[NH2+])NC(=O)[C@H](C)NC(=O)[C@H](CSSCC([NH3+])C(=O)NC(CC(N)=O)C(=O)N2)NC1=O; InChIKey YVIIHEKJCKCXOB-TUCDZDCPSA-Q; synonyms Apamin; KEGG C20048
Mast cell degranulating peptide (cpd21288): formula C19H22MoN8O15P2S2, charge -2, mass 828.0; SMILES Nc1ccn([C@@H]2O[C@H](COP(=O)([O-])OP(=O)([O-])OC[C@H]3O[C@H]4Nc5nc(N)[nH]c(=O)c5N[C@H]4C4=C3[S][Mo](=[O])(=[O])[S]4)[C@@H](O)[C@H]2O)c(=O)n1; InChIKey KGCKMLSJAXDKBP-RRNIHQQDSA-J; synonyms MCD; MCD peptide; Mo(VI)-molybdopterin cytosine dinucleotide; Mo-molybdopterin cytosine dinucleotide; MoO2(OH)Dtpp-mCDP; MoO2-molybdopterin cytosine dinucleotide; MoO2-molybdopterin cytosine dinucleotide(2-); MoO2Dtpp-mCDP; KEGG C20049; MetaCyc CPD0-1882; ChEBI 71308; reaction: CTP + H+ + Molybdoenzyme molybdenum cofactor <=> PPi + Mast cell degranulating peptide (rxn26361)
Polisteskinin JT (cpd21289): formula C60H95N20O14, charge 3, mass 1316.0; SMILES C[C@H](O)[C@H](NC(=O)[C@@H]([NH3+])CCCNC(N)=[NH2+])C(=O)N[C@@H](CCCNC(N)=[NH2+])C(=O)N1CCC[C@H]1C(=O)N1CCC[C@H]1C(=O)NCC(=O)N[C@@H](Cc1ccccc1)C(=O)N[C@@H](CO)C(=O)N1CCC[C@H]1C(=O)N[C@@H](Cc1ccccc1)C(=O)N[C@@H](CCCNC(N)=[NH2+])C(=O)[O-]; InChIKey IQYXIVGCMIDGBR-WRBAKOPXSA-Q; KEGG C20050
Mandaratoxin (cpd21290): KEGG C20051
Philanthotoxin (cpd21291): formula C23H42N5O3, charge 1, mass 435.0; SMILES CCCC(=O)[N-][C@@H](Cc1ccc(O)cc1)C(=O)NCCCC[NH2+]CCCNCCC[NH3+]; InChIKey RLWKMFYDGDQXBK-NRFANRHFSA-O; KEGG C20052
Tertiapin (cpd21292): formula C106H180N34O23S5, charge 0; KEGG C20053
alpha-Latrotoxin (cpd21293): synonyms alpha-LTX; KEGG C20054
Iberiotoxin (cpd21294): formula C179H274N50O55S7, charge 0; synonyms IbTX; KEGG C20055
Agitoxin 1 (cpd21295): formula C169H284N52O47S7, charge 0; synonyms AgTX 1; KEGG C20056
Margatoxin (cpd21296): formula C178H286N52O50S7, charge 0; synonyms MgTX; KEGG C20057
Leiurotoxin I (cpd21297): formula C142H243N45O39S7, charge 0; synonyms Scyllatoxin; KEGG C20058
Samandenone (cpd21298): formula C22H33NO2, charge 0, mass 343.0; SMILES CC(C)[C@H]1C(=O)C=C2[C@@H]3CC[C@@H]4C[C@H]5NC[C@H](O5)[C@]4(C)[C@H]3CC[C@@]21C; InChIKey YVWOGPJZTKNLJO-BYXPGVIDSA-N; KEGG C20059
Cephalostatin 1 (cpd21299): formula C54H74N2O10, charge 0, mass 910.0; SMILES C[C@@H]1[C@]2(O[C@H]3C=C4[C@@H]5CC[C@H]6Cc7nc8c(nc7C[C@]6(C)[C@H]5C[C@@H](O)[C@]4(C)[C@]31O)C[C@@H]1CC[C@H]3C4=CC[C@@H]5[C@H](C)[C@@]6(OC[C@]45C(=O)C[C@@H]3[C@@]1(C)C8)OC(C)(C)C[C@H]6O)O[C@](C)(CO)C[C@H]2O; InChIKey HHBSFXFIMWLBAI-QEEYNDHBSA-N; KEGG C20060
Ritterazine A (cpd21300): formula C54H76N2O10, charge 0, mass 912.0; SMILES CC1[C@H]2[C@H](C[C@]3(C(=O)C[C@H]4C3CC[C@H]3Cc5nc6c(nc5C[C@@]34C)C[C@@H]3C[C@H](O)C4C5=C[C@@H]7O[C@]8(CC[C@](C)(O)CO8)[C@@H](C)[C@]7(O)[C@@]5(C)[C@H](O)CC4[C@@]3(C)C6)[C@@]2(C)O)O[C@]12CCC(C)(C)O2; InChIKey FHCSEAYKGLTPDJ-YBTWLSCUSA-N; KEGG C20061
Bestoxin (cpd21302): KEGG C20063
kappa-Hefutoxin 1 (cpd21303): formula C105H156N38O36S4, charge 0; KEGG C20064
Maurotoxin (cpd21304): formula C145H232N46O46S8, charge 0; synonyms MTX; KEGG C20065
Slotoxin (cpd21305): formula C177H281N47O50S7, charge 0; KEGG C20066
Stromatoxin 1 (cpd21306): synonyms Stromatoxin-1; KEGG C20067
Abrin (cpd21307): KEGG C20068
Charybdotoxin (cpd21308): formula C176H277N57O55S7, charge 0; KEGG C20069
Xestoquinone (cpd21309): formula C20H14O4, charge 0, mass 318.0; SMILES C[C@@]12CCCc3coc(c31)C(=O)c1cc3c(cc12)C(=O)C=CC3=O; InChIKey HDONDRKCXFRHQQ-FQEVSTJZSA-N; synonyms (+)-Xestoquinone; XQN; KEGG C20073
Megascoliakinin (cpd21310): KEGG C20077
alpha-Pompilidotoxin (cpd21311): synonyms alpha-PMTX; KEGG C20078
beta-Pompilidotoxin (cpd21312): synonyms beta-PMTX; KEGG C20079
Bombolitin I (cpd21313): KEGG C20080
Vespakinin M (cpd21314): KEGG C20081
CMP-pseudaminic acid (cpd21316): formula C22H32N5O15P, charge -2, mass 639.0; SMILES CC(=O)N[C@H]([C@@H]1O[C@](OP(=O)([O-])OC[C@H]2O[C@@H](n3ccc(N)nc3=O)[C@H](O)[C@@H]2O)(C(=O)[O-])C[C@H](O)[C@@H]1NC(C)=O)[C@H](C)O; InChIKey XTZJKGIMUFZFBV-STPXTTIVSA-L; synonyms CMP-5,7-diacetamido-3,5,7,9-tetradeoxy-L-glycero-alpha-L-manno-non-2-ulopyranosonate; CMP-pseudaminate; KEGG C20083; MetaCyc CPD-10755; ChEBI 63680; reaction: CTP + Pseudaminic acid => PPi + CMP-pseudaminic acid (rxn16684)
Contulakin G (cpd21317): formula C88H139N20O37, charge -1, mass 2068.0; SMILES CC[C@H](C)[C@H](NC(=O)[C@H](Cc1ccc(O)cc1)NC(=O)[C@@H]1CCCN1C(=O)[C@H](CCCC[NH3+])NC(=O)[C@H](CCCC[NH3+])NC(=O)[C@@H](NC(=O)C(C)NC(=O)[C@H](CC(N)=O)NC(=O)[C@H](CO)NC(=O)CNC(=O)CNC(=O)[C@H](CCC(=O)[O-])NC(=O)[C@H](CCC(=O)[O-])NC(=O)[C@H](CO)NC(=O)[C@@H]1CCC(=O)N1)[C@@H](C)O[C@H]1O[C@H](CO)[C@H](O)[C@H](O[C@@H]2O[C@H](CO)[C@H](O)[C@H](O)[C@H]2O)C1NC(C)=O)C(=O)N[C@@H](CC(C)C)C(=O)[O-]; InChIKey UTQHLYJFMFKSGI-UBINZTMLSA-M; synonyms Contulakin-G; KEGG C20084
Botrocetin (cpd21318): KEGG C20085
Crotalase (cpd21319): KEGG C20086
Crotalocytin (cpd21320): KEGG C20087
Echistatin (cpd21321): formula C217H341N71O74S9, charge 0; KEGG C20088
Gabonase (cpd21322): synonyms Okinaxobin II; KEGG C20089
Toxin omega-Aga-IA (cpd21323): synonyms Omega-Aga-IA; KEGG C20090
Toxin omega-Aga-IIIA (cpd21324): synonyms Omega-Aga-IIIA; KEGG C20091
Toxin omega-Aga-IVA (cpd21325): synonyms Omega-Aga-IVA; KEGG C20092
Argiopinin I (cpd21326): formula C36H66N12O6, charge 4, mass 758.0; SMILES C[N+](C)(CCCCC([NH3+])C(=O)NCCCCCNC(=O)C(CC(N)=O)NC(=O)Cc1c[nH]c2cccc(O)c12)CCCNC(=O)C([NH3+])CCCNC(N)=[NH2+]; InChIKey PASGEHUZOLMKLZ-UHFFFAOYSA-R; KEGG C20093
Argiopinin II (cpd21327): formula C35H64N12O6, charge 4, mass 744.0; SMILES C[NH+](CCCCC([NH3+])C(=O)NCCCCCNC(=O)C(CC(N)=O)NC(=O)Cc1c[nH]c2cccc(O)c12)CCCNC(=O)C([NH3+])CCCNC(N)=[NH2+]; InChIKey FYFIQPOMCZFNLW-UHFFFAOYSA-R; KEGG C20094
Argiopinin III (cpd21328): formula C31H57N11O5, charge 4, mass 659.0; SMILES NC(=[NH2+])NCCCC([NH3+])C(=O)NCCC[NH2+]CCC[NH2+]CCCCCNC(=O)C(CC(N)=O)NC(=O)Cc1c[nH]c2cccc(O)c12; InChIKey ONYMEUPDKAAGRV-UHFFFAOYSA-R; KEGG C20095
Pseudoargiopinin I (cpd21329): formula C36H66N12O5, charge 4, mass 742.0; SMILES C[N+](C)(CCCCC([NH3+])C(=O)NCCCCCNC(=O)C(CC(N)=O)NC(=O)Cc1c[nH]c2ccccc12)CCCNC(=O)C([NH3+])CCCNC(N)=[NH2+]; InChIKey UNHFNVOAPLSORH-UHFFFAOYSA-R; KEGG C20096
Pseudoargiopinin III (cpd21330): formula C19H28N5O3, charge 1, mass 373.0; SMILES NC(=O)C[C@H](NC(=O)Cc1c[nH]c2ccccc12)C(=O)NCCCCC[NH3+]; InChIKey OGOAWQZTZZGJEU-INIZCTEOSA-O; KEGG C20097
Cupiennin 1a (cpd21331): KEGG C20098
Cupiennin 1b (cpd21332): KEGG C20099
Jingzhaotoxin I (cpd21333): synonyms JZTX-I; KEGG C20100
Jingzhaotoxin III (cpd21334): synonyms JZTX-III; KEGG C20101
Jingzhaotoxin V (cpd21335): synonyms JZTX-V; KEGG C20102
Latarcin 1 (cpd21336): KEGG C20103
Latarcin 2a (cpd21337): KEGG C20104